MNXR117633: acetoacetyl-CoA reductase

Reaction: 3-oxopentanoyl-CoA + H(+) + NADPH = (3R)-3-hydroxypentanoyl-CoA + NADP(+)
Mass and charge balanced.
Compounds:
- 3-oxopentanoyl-CoA (MNXM1101900; metacycM:CPD-13534), C26H38N7O18P3S, charge -4, SMILES CCC(=O)CC(=O)SCCNC(=O)CCNC(=O)[C@H](O)C(C)(C)COP(=O)([O-])OP(=O)([O-])OC[C@H]1O[C@@H](N2C=NC3=C2N=CN=C3N)[C@H](O)[C@@H]1OP(=O)([O-])[O-]
- H(+) (MNXM1; mnx:PROTON), H, charge 1, SMILES [H+]
- NADPH (MNXM738702; chebi:57783), C21H26N7O17P3, charge -4, SMILES NC(=O)C1=CN([C@@H]2O[C@H](COP(=O)([O-])OP(=O)([O-])OC[C@H]3O[C@@H](N4C=NC5=C4N=CN=C5N)[C@H](OP(=O)([O-])[O-])[C@@H]3O)[C@@H](O)[C@H]2O)C=CC1
- (3R)-3-hydroxypentanoyl-CoA (MNXM1101910; chebi:138587), C26H40N7O18P3S, charge -4, SMILES CC[C@@H](O)CC(=O)SCCNC(=O)CCNC(=O)[C@H](O)C(C)(C)COP(=O)([O-])OP(=O)([O-])OC[C@H]1O[C@@H](N2C=NC3=C2N=CN=C3N)[C@H](O)[C@@H]1OP(=O)([O-])[O-]
- NADP(+) (MNXM5; chebi:58349), C21H25N7O17P3, charge -3, SMILES NC(=O)C1=CC=C[N+]([C@@H]2O[C@H](COP(=O)([O-])OP(=O)([O-])OC[C@H]3O[C@@H](N4C=NC5=C4N=CN=C5N)[C@H](OP(=O)([O-])[O-])[C@@H]3O)[C@@H](O)[C@H]2O)=C1
EC numbers: 1.1.1.36 (acetoacetyl-CoA reductase)

The same reaction in each source database:
- MetaCyc RXN-12560: (3R)-3-hydroxypentanoyl-CoA + NADP+ => 3-oxopentanoyl-CoA + NADPH + H+
- ModelSEED rxn46552: NADP + (R)-3-hydroxyvaleryl-CoA = NADPH + H+ + beta-ketovaleryl-CoA
